gli3 (ZFIN:ZDB-GENE-041111-162)
GO-CAM causal activity model. Organism: Danio rerio.

Annotated activities:
- gli3 has DNA binding [sequence similarity: PMID 15617692]
- gli3 acts causally upstream of or within regulation of DNA-templated transcription [sequence similarity: PMID 15617692]
- gli3 acts causally upstream of or within generation of neurons [genetic interaction: PMID 15890329]
- gli3 acts causally upstream of or within regulation of neurogenesis [genetic interaction: PMID 15890329]